a 5'-end (N(2),N(2),N(7)-trimethyl 5'-triphosphoguanosine)-purine ribonucleoside in mRNA (cpd43075) in ModelSEED biochemistry

Consumed in:
- H2O + a 5'-end (N(2),N(2),N(7)-trimethyl 5'-triphosphoguanosine)-purine ribonucleoside in mRNA <=> 2 H+ + (N(2),N(2),N(7))-trimethyl-GMP + a 5'-end diphospho-(purine-ribonucleoside) in mRNA (rxn50608)
- H2O + a 5'-end (N(2),N(2),N(7)-trimethyl 5'-triphosphoguanosine)-purine ribonucleoside in mRNA <=> 2 H+ + N(2),N(2),N(7)-trimethyl-GDP + a 5'-end phospho (purine-ribonucleoside) in mRNA (rxn55846)